# ATP6V0E2
Type: protein
Organism: Homo sapiens
Identifier: Q8NHE4
Protein name: V-type proton ATPase subunit e 2

Curated causal relations that act on it:
- HDAC3 (Histone deacetylase 3) represses the expression of ATP6V0E2 by transcriptional regulation.
  Evidence (PMID 30375985; Mus musculus, macrophage): Consistent with previous data, HDAC3 only bound to the ATP6V0E2 promoter in the presence of ALDH2. Taken together, our data demonstrate that in the macrophages of LDLR-KO or ALDH2 rs671 mutant, AMPK phosphorylates ALDH2 at T356, which enables its nuclear translocation. Once in the nucleus, ALDH2 binds to HDAC3 and suppresses the transcription and protein expression of ATP6V0E2.